The Notch signaling pathway
Role of Notch Signaling Pathway in Glioblastoma Pathogenesis. Riccardo Bazzoni, et al. Cancers (Basel). 2019 Mar;11(3):292. PMC6468848, Figure 2

Schematic representation of the Notch signaling pathway. Once synthesized in the endoplasmic reticulum (①), the inactive single peptide precursor moves to the Golgi where it is cleaved by a furin-like convertase (S1 cleavage) (②) and translocates into the cell membrane. The binding with a Notch ligand (③) induces the second cleavage (S2) by a member of the disintegrin and metalloproteinases (ADAM) family (④), resulting in the formation of a membrane-tethered Notch truncated (NEXT) fragment, which is further processed in two sites (S3 and S4) by a presenilin-dependent γ-secretase complex (⑤), generating the Notch intracellular domain (NICD), the active form of the Notch receptor (⑥). The NICD can now enter into the nucleus, where it exerts its transcriptional activity (⑦). The ubiquitination of the NICD (⑧) leads to its proteasome degradation (⑨).

Text mining of the figure suggests these Homo sapiens genes: HEY, CCND1, SOX2, CDK8
